# Valemetostat
KEGG drug group DG03075

## Members
* D11551  Valemetostat
* D11662  Valemetostat tosilate (JAN)
